Organism: Homo sapiens

Complexes listed under this subunit:
- NRP2, PLXNA2, [this subunit] [ICELLNET; PMID 25335892]
- NRP2_[this subunit]: NRP2, [this subunit] [CellChatDB, Cellinker]

Subunit: PLXNA4